Pathway figure: Origin and signaling pathways involved in MDSCs in sepsis
Paper: Myeloid-Derived Suppressor Cells in Sepsis. Dengming Lai, et al. Biomed Res Int. 2014;2014:598654. PMC4065675, Figure 1

Caption: The origin and signaling pathways involved in MDSCs in sepsis. Haematopoietic stem cells (HSCs) differentiate into immature myeloid cells (IMCs) and then quickly differentiate into mature granulocytes, macrophages, or dendritic cells (DCs). In septic conditions, inflammatory factors such as IL-6, IL-10, IL-12, G-CSF, ds RNA, VEGF, and GM-CSF are elevated. They prevent IMCs from differentiating into mature myeloid cells. MDSCs expansion and activation is regulated by many signaling pathways, such as a toll-like receptor (TLR) mediated myeloid differentiation primary response gene 88 (MyD88) signaling and the granulocyte-colony stimulating factor receptor (G-CSFR) mediated the Janus kinase (JAK)/signal transducer and activator of transcription (STAT) pathway. They contribute to the increased production of reactive oxygen species (ROS), inducible nitric oxide synthase (iNOS), and arginase 1 (ARG1). MDSCs in sepsis can reduce the capacity of septic monocytes, macrophages, and neutrophils to respond to bacterial toxins, inhibit the activation of T-cells, and promote Th2 polarization. In addition, MDSCs can secrete several cytokines and chemokines, such as interleukin 10, TNF-α, RANTES, and MIP-1β.
